A drug

Properties
  Formula: C18H22O2
  Exact mass: 270.162
  Mol weight: 270.3661

Efficacy
  Estrogen receptor agonist

Targets
  NR3A (ESR)

Pathways of the targets
  Estrogen signaling pathway (hsa04915)

Name of this drug: Hexestrol (JAN/INN)
KEGG drug D01641

Classification
  Target-based classification of drugs > Nuclear receptors > Estrogen like receptors > Estrogen receptor > NR3A (ESR)

Comment
  Same as: C13101
  Chemical structure group: DG02847

Cross-references
  CAS: 5635-50-7
  PubChem: 7848704
  ChEBI: 31669
  PDB-CCD: HXS[PDBj]
  LigandBox: D01641
  NIKKAJI: J23.064B
